PLOD2 protein (gene PLOD2, UniProt A7MB83, BMDBP01785)

Organism: Bos taurus
Type: enzyme
General function: Involved in iron ion binding

Associated metabolites
trans-Aconitic acid